5,6-dihydrouridine(20) in tRNA (cpd42470) in ModelSEED biochemistry

Consumed in:
- NADP + 5,6-dihydrouridine(20) in tRNA <=> NADPH + H+ + uridine(20) in tRNA (rxn53477)
- NAD + 5,6-dihydrouridine(20) in tRNA <=> NADH + H+ + uridine(20) in tRNA (rxn53478)